S-adenosyl-L-methionine biosynthesis in Chlorobium luteolum (strain DSM 273 / BCRC 81028 / 2530) (Pelodictyon luteolum)

Class: Amino-acid biosynthesis

Sub-pathway: S-adenosyl-L-methionine from L-methionine
Step 1 of 1: S-adenosylmethionine synthase, gene metK (Plut_0672), UniProt Q3B531, EC 2.5.1.6
  L-methionine + ATP + H2O = S-adenosyl-L-methionine + phosphate + diphosphate [RHEA:21080]
  Cofactors: Mg(2+), K(+)
  Location: Cytoplasm
  Evidence for the pathway: by sequence model
